Pathway figure: Main anticancer molecular mechanisms mediated by cannabinoid receptors’ activation “↑, upregulation” and “↓, downregulation”
Paper: The Endocannabinoid System: A Target for Cancer Treatment. Chiara Laezza, et al. Int J Mol Sci. 2020 Feb;21(3):747. PMC7037210, Figure 1
Possible Homo sapiens genes, matched automatically to the figure's text: CTNNB1, CDH1, SRC, BAD, RHOA, MTOR, BAX, ATF4

Caption: Schematic representation of the main anticancer molecular mechanisms mediated by cannabinoid receptors’ activation “↑, upregulation” and “↓, downregulation”. Cannabinoid receptor (CB-R) agonists inhibit cancer cell proliferation through various receptor-mediated mechanisms. CB-R agonist induces cancer cell death via apoptosis, mediated by the activation of different transcription factors (proapoptotic Bcl2 family transcription factor and mitogen-activated protein kinase (MAPK) pathway) and de novo synthesis of ceramide and reactive oxygen species (ROS) production. CBs block cancer cells’ proliferation by inhibiting extracellular signal regulated kinase (ERK) signaling. They also reduce cell migration and angiogenesis, inhibiting the focal adhesion kinase/proto-oncogene tyrosine-protein kinase Src/transforming protein RhoA (FAK/SRC/RhoA) pathway. CBs prevent cancer epithelial mesenchymal transition (EMT), inhibiting Wnt/β-catenin pathway, and induce autophagy by activation of mammalian target of rapamycin (mTOR) and AMP-activated protein kinase (AMPK) pathways. CBs can impair stemness and cancer stem cells’ (CSCs) self-renewal. (Akt (protein kinase B), PI3K (phosphoinositol-3-kinase) Raf (serine/threonine-protein kinase)).
